Pilocarpine
Mus musculus, Comparative Toxicogenomics Database, MeSH D010862

Pilocarpine results in decreased expression of protein:
- Ccl2, Ccl3, Ccr2, Ccr3 (PMID 19490431)
- Ccr10, Ccr9, Ccr7, Ccr8 (PMID 17181556)
- Cacna1a, Cacna1c, Cacna1d (PMID 17265461)
- Cacna1b (PMID 19811616)
- Chrm1 (PMID 15967574)
- Gabrd (PMID 15456836)
- Gap43 (PMID 15191797)
- Itgb1 (PMID 19631748)
- Slc12a5 (PMID 18550034)

Pilocarpine results in increased expression of protein:
- Cacna1a, Cacna1c, Cacna1d (PMID 17265461)
- Plcb4, Prkcb, Prkcg (PMID 18774262)
- Gabra4, Gabrg2 (PMID 15456836)
- Cacna1b (PMID 19811616)
- Casp9 (PMID 18708038)
- Cd44 (PMID 15191797)
- Mmp9 (PMID 19631748)
- Ngfr (PMID 18815271)
- Npy (PMID 12821374)
- Ppp1r15a (PMID 16492139)
- Slc12a2 (PMID 18550034)

Pilocarpine results in increased expression of mRNA:
- Ccl2, Il12b, Nfkbia, Ptges, Ptgs2, Tlr2, Tnf (PMID 15193289)
- Slc5a3, Slc6a12, Slc6a6 (PMID 21219332)
- Ccl3 (PMID 19490431)
- Hmox1 (PMID 25715797)
- Slc12a2 (PMID 18550034)

Pilocarpine results in decreased expression of mRNA:
- Ccr10, Ccr9, Ccr7, Ccr8 (PMID 17181556)
- Nfat5, Slc6a1, Slc6a11, Slc6a12 (PMID 21219332)
- Ccr2, Ccr3 (PMID 19490431)
- Cacna1b (PMID 19811616)
- Slc12a5 (PMID 18550034)

Pilocarpine results in increased activity of protein:
- Casp3, Mmp9 (PMID 19631748)
- Cat (PMID 17205390)
- Chrm1 (PMID 15967574)
- Eif2ak3 (PMID 16492139)
- F2 (PMID 30515700)

Pilocarpine results in decreased activity of protein:
- Ache (PMID 24911645)
- Alad (PMID 25490531)
- Ilk (PMID 19631748)

Pilocarpine results in increased phosphorylation of protein:
- Mapk1, Mapk3 (PMID 19402951)
- Eif2s1 (PMID 15003282)

Pilocarpine results in increased expression of protein modified form:
- Bdnf (PMID 19397936)
- Casp3 (PMID 18708038)

Pilocarpine affects the localization of protein:
- Aqp5 (PMID 26208470)

Pilocarpine results in increased cleavage of protein:
- Casp3 (PMID 18815271)

Pilocarpine results in increased degradation of protein:
- Slc12a5 (PMID 20600929)

Interactions in context:
- garcinielliptone FC inhibits the reaction [Pilocarpine results in decreased activity of ACHE protein] (PMID 24911645)
- Pilocarpine promotes the reaction [EIF2S1 protein modified form results in decreased expression of ACTB protein] (PMID 16492139)
- ADORA2A protein affects the susceptibility to Pilocarpine (PMID 19488739)
- ADRA1B protein results in increased susceptibility to Pilocarpine (PMID 19125850)
- AKAP5 protein mutant form results in increased susceptibility to Pilocarpine (PMID 18711127)
- carvacryl acetate inhibits the reaction [Pilocarpine results in decreased activity of ALAD protein] (PMID 25490531)
- Atropine inhibits the reaction [Pilocarpine affects the localization of AQP5 protein] (PMID 26208470)
- BDKRB1 protein mutant form results in decreased susceptibility to Pilocarpine (PMID 15196965)
- BDKRB2 protein mutant form results in increased susceptibility to Pilocarpine (PMID 15196965)
- ZFP110 protein mutant form inhibits the reaction [Pilocarpine results in increased cleavage of CASP3 protein] (PMID 18815271)
- Levetiracetam inhibits the reaction [Pilocarpine results in increased activity of CAT protein] (PMID 17205390)
- CHRM1 protein affects the susceptibility to Pilocarpine (PMID 12713643)
- CHRM1 protein mutant form inhibits the reaction [Pilocarpine results in increased hydrolysis of Phosphatidylinositols] (PMID 12713643)
- [2,3,4,5-Tetrahydro-7,8-dihydroxy-1-phenyl-1H-3-benzazepine binds to and results in increased activity of DRD1 protein] which results in increased susceptibility to Pilocarpine (PMID 7906944)
- [[2,3,4,5-Tetrahydro-7,8-dihydroxy-1-phenyl-1H-3-benzazepine co-treated with Dizocilpine Maleate] co-treated with [1-hydroxy-3-amino-2-pyrrolidone results in increased activity of DRD1 protein]] results in increased susceptibility to Pilocarpine (PMID 7906944)
- DRD2 protein results in decreased susceptibility to Pilocarpine (PMID 11860278)
- Pilocarpine promotes the reaction [EIF2AK2 protein modified form results in increased phosphorylation of EIF2S1 protein] (PMID 16492139)
- Pilocarpine results in increased phosphorylation of and results in increased activity of EIF2AK2 protein (PMID 16492139)
- Pilocarpine promotes the reaction [EIF2AK3 protein modified form results in increased phosphorylation of EIF2S1 protein] (PMID 16492139)
- Pilocarpine promotes the reaction [EIF2S1 protein modified form results in decreased expression of RPL32 protein] (PMID 16492139)
- IMPA1 gene mutant form results in increased susceptibility to Pilocarpine (PMID 17602744)
- IMPA1 protein affects the susceptibility to Pilocarpine (PMID 19754464)
- IMPA1 protein results in decreased susceptibility to Pilocarpine (PMID 17460611)
- Pilocarpine results in increased phosphorylation of and results in increased activity of MAPK1 protein (PMID 12091480, 17360923)
- PTPN5 protein inhibits the reaction [Pilocarpine results in increased phosphorylation of and results in increased activity of MAPK1 protein] (PMID 17360923)
- SL 327 inhibits the reaction [Pilocarpine results in increased phosphorylation of MAPK1 protein] (PMID 19402951)
- Pilocarpine results in increased phosphorylation of and results in increased activity of MAPK3 protein (PMID 12091480, 17360923)
- PTPN5 protein inhibits the reaction [Pilocarpine results in increased phosphorylation of and results in increased activity of MAPK3 protein] (PMID 17360923)
- SL 327 inhibits the reaction [Pilocarpine results in increased phosphorylation of MAPK3 protein] (PMID 19402951)
- NPY protein results in decreased susceptibility to Pilocarpine (PMID 15451008)
- OPRK1 protein results in decreased susceptibility to Pilocarpine (PMID 7894264)
- PTPN5 protein mutant form results in decreased susceptibility to Pilocarpine (PMID 21204826)
- SCN2B protein results in decreased susceptibility to Pilocarpine (PMID 12481039)
- Pilocarpine results in increased phosphorylation of and affects the localization of SLC12A5 protein (PMID 20600929)
- SLC5A3 gene mutant form results in increased susceptibility to Pilocarpine (PMID 17602744)
- SLC5A3 protein affects the susceptibility to Pilocarpine (PMID 19754464)

Effects on cell and tissue processes:
- carvacryl acetate inhibits the reaction [Pilocarpine results in decreased positive regulation of P-type sodium:potassium-exchanging transporter activity], in Hippocampus, Synaptic Membranes, Subcellular Fractions (PMID 25490531)
- Pilocarpine results in decreased positive regulation of P-type sodium:potassium-exchanging transporter activity, in Hippocampus, Synaptic Membranes, Subcellular Fractions (PMID 25490531)
- Pilocarpine results in increased tear secretion (PMID 32852544)
